HIBCH (3-hydroxyisobutyryl-CoA hydrolase)
Signalling relations curated in SPIKE. Organism: Homo sapiens.

Interacts with: H2AX (IP) [PMID 20000738]